One subsystem of iRM23NL: Genome-scale metabolic model of Rothia mucilaginosa DSM20746 (BioModels MODEL2310240001), a genome-scale metabolic model of Rothia mucilaginosa ATCC 25296: 24 reactions and 18 genes.

1. Acetylornithine deacetylase, EC 3.5.1.14, 3.5.1.16
   N2-Acetyl-L-ornithine + H2O -> Acetate + Ornithine  (cytosol)
   Genes: argE [ROTMU0001_RS02580]

2. Ornithine transacetylase, EC 2.3.1.35
   N2-Acetyl-L-ornithine + L-Glutamate <-> N-Acetyl-L-glutamate + Ornithine  (cytosol)

3. Acetylornithine transaminase, EC 2.6.1.11
   N2-Acetyl-L-ornithine + 2-Oxoglutarate <-> N-Acetyl-L-glutamate 5-semialdehyde + L-Glutamate  (cytosol)
   Genes: hemL [ROTMU0001_RS05355]

4. L-alanine transaminase, EC 2.6.1.2
   2-Oxoglutarate + L-Alanine <-> L-Glutamate + Pyruvate  (cytosol)
   Genes: ROTMU0001_RS04980 or dapC [ROTMU0001_RS05175]

5. Aspartate transaminase, EC 2.6.1.1
   2-Oxoglutarate + L-Aspartate <-> L-Glutamate + Oxaloacetate  (cytosol)
   Genes: ROTMU0001_RS04385

6. Phenylalanine transaminase, EC 2.6.1.1, 2.6.1.5, 2.6.1.57, 2.6.1.9
   2-Oxoglutarate + L-Phenylalanine <-> L-Glutamate + Phenylpyruvate  (cytosol)
   Genes: ROTMU0001_RS04385

7. Tyrosine transaminase, EC 2.6.1.1, 2.6.1.5, 2.6.1.57, 2.6.1.9
   2-Oxoglutarate + L-Tyrosine <-> 3-(4-Hydroxyphenyl)pyruvate + L-Glutamate  (cytosol)
   Genes: ROTMU0001_RS04385

8. Valine transaminase, EC 2.6.1.42, 2.6.1.6
   2-Oxoglutarate + L-Valine <-> 3-Methyl-2-oxobutanoate + L-Glutamate  (cytosol)
   Genes: ROTMU0001_RS00040

9. 2-oxoisovalerate dehydrogenase (acylating; 3-methyl-2-oxobutanoate), EC 1.2.1.25
   3-Methyl-2-oxobutanoate + Coenzyme A + Nicotinamide adenine dinucleotide -> CO2 + Isobutyryl-CoA + Nicotinamide adenine dinucleotide - reduced  (cytosol)
   Genes: ROTMU0001_RS00660 or lpdA [ROTMU0001_RS05750]

10. 2-isopropylmalate synthase, EC 2.3.3.13
   3-Methyl-2-oxobutanoate + Acetyl-CoA + H2O -> 3-Carboxy-3-hydroxy-4-methylpentanoate + Coenzyme A + H+  (cytosol)
   Genes: leuA [ROTMU0001_RS06005]

11. 2-isopropylmalate hydratase, EC 4.2.1.33
   2-Isopropylmaleate + H2O <-> 3-Carboxy-3-hydroxy-4-methylpentanoate  (cytosol)
   Genes: leuC [ROTMU0001_RS00230] and leuD [ROTMU0001_RS00235]

12. Leucine transaminase, EC 2.6.1.42, 2.6.1.6, 2.6.1.67
   2-Oxoglutarate + L-Leucine <-> 4-Methyl-2-oxopentanoate + L-Glutamate  (cytosol)
   Genes: ROTMU0001_RS00040

13. 2-oxoisovalerate dehydrogenase (acylating; 4-methyl-2-oxopentaoate), EC 1.2.1.25, 1.2.1.-
   4-Methyl-2-oxopentanoate + Coenzyme A + Nicotinamide adenine dinucleotide <-> CO2 + Isovaleryl-CoA + Nicotinamide adenine dinucleotide - reduced  (cytosol)
   Genes: ROTMU0001_RS00660 or lpdA [ROTMU0001_RS05750]

14. 2-aceto-2-hydroxybutanoate synthase, EC 2.2.1.6
   2-Oxobutanoate + H+ + Pyruvate -> (S)-2-Aceto-2-hydroxybutanoate + CO2  (cytosol)
   Genes: ilvN [ROTMU0001_RS05850] and ROTMU0001_RS05845

15. Acetolactate synthase, EC 2.2.1.6
   H+ + 2 Pyruvate -> (S)-2-Acetolactate + CO2  (cytosol)
   Genes: ilvN [ROTMU0001_RS05850]

16. Acetolactate decarboxylase, EC 4.1.1.5
   (S)-2-Acetolactate + H+ -> R Acetoin + CO2  (cytosol)
   Genes: budA [ROTMU0001_RS05715]

17. Pyruvate dehydrogenase, EC 1.2.1.51, 1.2.4.1, 1.8.1.4, 2.3.1.12, 1.2.1.-
   Coenzyme A + Nicotinamide adenine dinucleotide + Pyruvate -> Acetyl-CoA + CO2 + Nicotinamide adenine dinucleotide - reduced  (cytosol)
   Genes: ROTMU0001_RS00660

18. Aspartate-semialdehyde dehydrogenase, EC 1.2.1.11
   L-Aspartate 4-semialdehyde + Nicotinamide adenine dinucleotide phosphate + Phosphate <-> 4-Phospho-L-aspartate + H+ + Nicotinamide adenine dinucleotide phosphate - reduced  (cytosol)
   Genes: asd [ROTMU0001_RS04335]

19. Aspartate kinase, EC 2.7.2.4
   L-Aspartate + ATP -> 4-Phospho-L-aspartate + ADP  (cytosol)
   Genes: ROTMU0001_RS08675

20. Dihydroxy-acid dehydratase (2,3-dihydroxy-3-methylbutanoate), EC 4.2.1.9
   (R)-2,3-Dihydroxy-3-methylbutanoate -> 3-Methyl-2-oxobutanoate + H2O  (cytosol)
   Genes: ilvD [ROTMU0001_RS08520]

21. Dihydroxy-acid dehydratase (2,3-dihydroxy-3-methylpentanoate), EC 4.2.1.9
   (R)-2,3-Dihydroxy-3-methylpentanoate -> (S)-3-Methyl-2-oxopentanoate + H2O  (cytosol)
   Genes: ilvD [ROTMU0001_RS08520]

22. N-acetyl-g-glutamyl-phosphate reductase, EC 1.2.1.38
   N-Acetyl-L-glutamyl 5-phosphate + H+ + Nicotinamide adenine dinucleotide phosphate - reduced -> N-Acetyl-L-glutamate 5-semialdehyde + Nicotinamide adenine dinucleotide phosphate + Phosphate  (cytosol)

23. 3-isopropylmalate dehydrogenase, EC 1.1.1.85
   3-Carboxy-2-hydroxy-4-methylpentanoate + Nicotinamide adenine dinucleotide -> (2S)-2-isopropyl-3-oxosuccinate + H+ + Nicotinamide adenine dinucleotide - reduced  (cytosol)
   Genes: ROTMU0001_RS00035

24. 3-isopropylmalate dehydratase, EC 4.2.1.33
   3-Carboxy-2-hydroxy-4-methylpentanoate <-> 2-Isopropylmaleate + H2O  (cytosol)
   Genes: leuC [ROTMU0001_RS00230] and leuD [ROTMU0001_RS00235]

Subsystem: 2-Oxocarboxylic acid metabolism